Astaxanthin biosynthesis, beta-carotene => astaxanthin
KEGG module M01044
Class: Pathway modules > Biosynthesis of terpenoids and polyketides > Terpenoid biosynthesis

## Reaction steps
Step 1: beta-Carotene => Echinenone. beta-Carotene + 2 Reduced acceptor + 2 Oxygen <=> Echinenone + 2 Acceptor + 3 H2O (R05345, EC 1.14.99.63); catalysed by beta-carotene/zeaxanthin 4-ketolase (crtW, BKT, K09836), beta-carotene 4-ketolase/3-hydroxylase (CRTS, ASY, K23037).
Step 2: Echinenone => Canthaxanthin. Echinenone + 2 Reduced acceptor + 2 Oxygen <=> Canthaxanthin + 2 Acceptor + 3 H2O (R07563, EC 1.14.99.63); catalysed by beta-carotene/zeaxanthin 4-ketolase (crtW, BKT, K09836), beta-carotene 4-ketolase/3-hydroxylase (CRTS, ASY, K23037).
Step 3: Canthaxanthin => Phoenicoxanthin. Canthaxanthin + 2 Reduced ferredoxin + H+ + Oxygen <=> Phoenicoxanthin + 2 Oxidized ferredoxin + H2O (R07568, EC 1.14.15.24); catalysed by beta-carotene 3-hydroxylase (crtZ, K15746), beta-carotene 4-ketolase/3-hydroxylase (CRTS, ASY, K23037). Genes: Arabidopsis BETA-OHASE_1, BETA-OHASE_2.
Step 4: Phoenicoxanthin => Astaxanthin. Phoenicoxanthin + 2 Reduced ferredoxin + H+ + Oxygen <=> Astaxanthin + 2 Oxidized ferredoxin + H2O (R07572, EC 1.14.15.24); catalysed by beta-carotene 3-hydroxylase (crtZ, K15746), beta-carotene 4-ketolase/3-hydroxylase (CRTS, ASY, K23037). Genes: Arabidopsis BETA-OHASE_1, BETA-OHASE_2.

## Required orthologs, block by block
Step 1: [beta-carotene/zeaxanthin 4-ketolase (crtW, BKT, K09836), then beta-carotene 3-hydroxylase (crtZ, K15746)] or beta-carotene 4-ketolase/3-hydroxylase (CRTS, ASY, K23037)

## Logical definition
((K09836 K15746),K23037)

## Organisms with the complete set
  138 genomes: Bacteria 134, Plants 3, Other 1
  Including Chlamydomonas reinhardtii, Volvox carteri f. nagariensis, Monoraphidium neglectum, Ramlibacter tataouinensis, Candidatus Phaeomarinibacter ectocarpi, Neorhizobium sp. SOG26

## Pathways
  Carotenoid biosynthesis (map00906)
  Metabolic pathways (map01100)
  Biosynthesis of secondary metabolites (map01110)

## Comment
  There are multiple paths.

## References
  Misawa N et al. Structure and functional analysis of a marine bacterial carotenoid biosynthesis gene cluster and astaxanthin biosynthetic pathway proposed at the gene level. J Bacteriol 177:6575-84 (1995) PMID:7592436
  Ojima K et al. Cloning of the astaxanthin synthase gene from Xanthophyllomyces dendrorhous (Phaffia rhodozyma) and its assignment as a beta-carotene 3-hydroxylase/4-ketolase. Mol Genet Genomics 275:148-58 (2006) doi:10.1007/s00438-005-0072-x
